Pathway figure: Gene networks analysis for milk yield trait in Holstein cows
Paper: Identification of candidate gene networks affecting the number of somatic cells count and milk production in Iranian Holstein cows using Genome-wide association study. Narges Maddahi, et al. Sci Rep. 2025;15(NA). PMC12402163, F3
Candidate Homo sapiens genes, from OCR of the figure and alias matching: A4GNT, CDK9, LUM, WASF1, ITM2C, IMPA2, WDTC1, BCAT1, LYZ, FGR, MVB12B, HLA-E, S100A14, TRIM63, UBXN11, MATN1, PKP1, DNAJA4, SPIRE1, CIDEA, BCKDK, CAND1, ECEL1, SYNC, EPB41, CPM, TRIP12, EXTL1, PDE7A, CDK18, SERPINA12, GNAS, PKP3, PID1, HSF2, CD52, GNAL, SLC25A22, CHIA
Candidate Mus musculus genes, from OCR of the figure and alias matching: A4gnt, Cdk9, Lum, Wasf1, Itm2c, Impa2, Wdtc1, Bcat1, Fgr, Mvb12b, S100a14, Trim63, Ubxn11, Matn1, Pkp1, Dnaja4, Spire1, Cidea, Bckdk, Cand1, Ecel1, Sync, Epb41, Cpm, Trip12, Extl1, Pde7a, Cdk18, Serpina12, Gnas, Pkp3, Pid1, Hsf2, Cd52, Gnal, Slc25a22

Caption: Gene networks analysis for milk yield trait in Holstein cows. Dark circles with and without slash represent candidate genes and associated genes, respectively. Arrows in pink, blue, red and bone color represent co-expression, pathway, physical interactions and shared protein domains, respectively
